Curated chemical-gene interactions, Comparative Toxicogenomics Database
Organism: Homo sapiens

The compound results in increased activity of protein:
- TRPM8 (PMID 29054683)

Effects on cell and tissue processes:
- [the compound results in increased activity of TRPM8 protein] which results in increased positive regulation of cytosolic calcium ion concentration, in HEK293 Cells (PMID 29054683)
- the compound results in increased positive regulation of cytosolic calcium ion concentration, in HEK293 Cells (PMID 29054683)

Compound: N-(4-methoxyphenyl)-4-menthone-3-carboxamide (MeSH C533807)
